Caption: The role of calmodulin (CaM) with phosphorylated tyrosine 99 (pTyr99) in KRAS-driven adenocarcinoma. In physiological cell growth, receptor tyrosine kinase (RTK) signal activates phosphatidylinositol 3-kinase (PI3K) through binding of the RTK’s pYXXM motif to the n/cSH2 domains of the p85 subunit of PI3Kα. In KRAS-driven adenocarcinomas, CaM with pTyr99 acts by fully activating PI3Kα through binding of the pTyr99 to the two SH2 domains of PI3Kα. The CaM’s pTyr99 binding site acts as the RTK’s pYXXM motif, substituting the missing RTK signal, thus stimulating the PI3Kα/Akt/mTOR pathway.
Paper: Calmodulin and PI3K Signaling in KRAS Cancers. Ruth Nussinov, et al. Trends Cancer. 2017 Mar;3(3):214-224. PMC5408465, F1
Pathway figure: Calmodulin (CaM) with phosphorylated tyrosine 99 (pTyr99) in KRAS-driven adenocarcinoma
